# hsa-miR-582-5p

Organism: Homo sapiens
Source: miRTarBase
Content: experimentally tested microRNA to target interactions; genes are those of the organism named

Repressed targets with strong evidence (7):
- CASP9 (caspase 9): Flow, Immunoblot, Luciferase reporter assay, Microarray, qRT-PCR, Western blot (site UGAACAGCUGUAA); PMID 24805821
- EFNB2 (ephrin B2): Luciferase reporter assay, Western blot, qRT-PCR (site UAGCUUUGGAAAGUUACUGUAAA, GUCAUUCCCCUUUGCACUGUAAU); PMID 25176332
- F2RL2 (coagulation factor II thrombin receptor like 2): Luciferase reporter assay, qRT-PCR (site GUACGAAUCUGCCUUGACUGUAU); PMID 36540097
- CREB1 (cAMP responsive element binding protein 1): Luciferase reporter assay, Microarray, qRT-PCR, Western blot (site AAAGUGCUUUUUCUUACUGUAAU, ACAUGGAAAAGGGCAAACUGUAA); PMID 26978739
- MCL1 (MCL1 apoptosis regulator, BCL2 family member): Luciferase reporter assay, Western blot (site ugUAAAUGUAUUUGUAAAAAUUGUAu, acgAAUUGAUGUGUAACUGUAU); PMID 20829195
- RAB27A (RAB27A, member RAS oncogene family): Luciferase reporter assay, qRT-PCR, Western blot; PMID 26384136
- CASP3 (caspase 3): Flow, Immunoblot, Luciferase reporter assay, Microarray, qRT-PCR, Western blot (site AUUCUAGUUUUGUCAAACUGUAG, AUUCUAGUUUUGUCAACGGCGGG); PMID 24805821

Weak evidence from HITS-CLIP, PMID 21572407 (1):
- DYRK2 (dual specificity tyrosine phosphorylation regulated kinase 2)

Weak evidence from HITS-CLIP, PMID 23313552 (3):
AMD1, CNEP1R1, DENND5B

Weak evidence from HITS-CLIP, PMID 23824327 (6):
- KCNB1 (potassium voltage-gated channel subfamily B member 1)
- ZDHHC15 (zDHHC palmitoyltransferase 15)
- PABPC1L2A (poly(A) binding protein cytoplasmic 1 like 2A)
- NKX3-2 (NK3 homeobox 2)
- RNF213 (ring finger protein 213)
- PAK3 (p21 (RAC1) activated kinase 3)

Weak evidence from HITS-CLIP, PMID 24906430 (1):
FLT1

Weak evidence from HITS-CLIP, PMID 27418678 (3):
LDB1 PDK1 ELAVL3

Weak evidence from PAR-CLIP, PMID 20371350 (15):
- BICRA (BRD4 interacting chromatin remodeling complex associated protein)
- SKIC3 (SKI3 subunit of superkiller complex)
- NAP1L1 (nucleosome assembly protein 1 like 1)
- AGO4 (argonaute RISC component 4)
- NUFIP2 (nuclear FMR1 interacting protein 2)
- ALG14 (ALG14 UDP-N-acetylglucosaminyltransferase subunit)
- SIX4 (SIX homeobox 4)
- PHF3 (PHD finger protein 3)
- RBM12B (RNA binding motif protein 12B)
- ETS2 (ETS proto-oncogene 2, transcription factor)
- LZIC (leucine zipper and CTNNBIP1 domain containing)
- ZNF678 (zinc finger protein 678)
- SPAG1 (sperm associated antigen 1)
- PCCB (propionyl-CoA carboxylase subunit beta)
- ZNF350 (zinc finger protein 350)

Weak evidence from PAR-CLIP, PMID 21572407 (21):
- HSP90AA1 (heat shock protein 90 alpha family class A member 1)
- ZFP36L2 (ZFP36 like 2 zinc finger CCCH-type)
- EIF4G2 (eukaryotic translation initiation factor 4 gamma 2)
- RPL7L1 (ribosomal protein L7 like 1)
- TGFBR3 (transforming growth factor beta receptor 3)
- GLRX5 (glutaredoxin 5)
- ZNF490 (zinc finger protein 490)
- PGAM4 (phosphoglycerate mutase family member 4)
- TFAP4 (transcription factor AP-4)
- RAB33B (RAB33B, member RAS oncogene family)
- INO80D (INO80 complex subunit D)
- DIDO1 (death inducer-obliterator 1)
- TMEM192 (transmembrane protein 192)
- GNB1 (G protein subunit beta 1)
- JCAD (junctional cadherin 5 associated)
- PURB (purine rich element binding protein B)
- ATXN7L3B (ataxin 7 like 3B)
- NT5C3A (5'-nucleotidase, cytosolic IIIA)
- TVP23C (trans-golgi network vesicle protein 23 homolog C)
- RAP2C (RAP2C, member of RAS oncogene family)
- SLC7A2 (solute carrier family 7 member 2)

Weak evidence from PAR-CLIP, PMID 22012620 (8):
- FGF2 (fibroblast growth factor 2)
- ZNF223 (zinc finger protein 223)
- ZNF431 (zinc finger protein 431)
- IPO7 (importin 7)
- MYCN (MYCN proto-oncogene, bHLH transcription factor)
- AGK (acylglycerol kinase)
- PDE4DIP (phosphodiesterase 4D interacting protein)
- LEFTY1 (left-right determination factor 1)

Weak evidence from PAR-CLIP, PMID 22100165 (1):
- ANKRD17 (ankyrin repeat domain 17)

Weak evidence from PAR-CLIP, PMID 23446348 (6):
- MNX1 (motor neuron and pancreas homeobox 1)
- SLC39A10 (solute carrier family 39 member 10)
- IL20RB (interleukin 20 receptor subunit beta)
- ZNF100 (zinc finger protein 100)
- SLC30A5 (solute carrier family 30 member 5)
- DNAJA1 (DnaJ heat shock protein family (Hsp40) member A1)

Weak evidence from PAR-CLIP, PMID 23592263 (48):
- ANKRD11 (ankyrin repeat domain 11)
- AP1G1 (adaptor related protein complex 1 subunit gamma 1)
- ARAP2 (ArfGAP with RhoGAP domain, ankyrin repeat and PH domain 2)
- BZW1 (basic leucine zipper and W2 domains 1)
- CAPRIN2 (caprin family member 2)
- CARNMT1 (carnosine N-methyltransferase 1)
- CCNF (cyclin F)
- CD81 (CD81 molecule)
- CDKN1A (cyclin dependent kinase inhibitor 1A)
- DAZAP2 (DAZ associated protein 2)
- DDX6 (DEAD-box helicase 6)
- DICER1 (dicer 1, ribonuclease III)
- DPY19L1 (dpy-19 like C-mannosyltransferase 1)
- G2E3 (G2/M-phase specific E3 ubiquitin protein ligase)
- G3BP1 (G3BP stress granule assembly factor 1)
- HMGB2 (high mobility group box 2)
- KPNA2 (karyopherin subunit alpha 2)
- L2HGDH (L-2-hydroxyglutarate dehydrogenase)
- MSMO1 (methylsterol monooxygenase 1)
- NACC1 (nucleus accumbens associated 1)
- NCKAP1 (NCK associated protein 1)
- NR2F2 (nuclear receptor subfamily 2 group F member 2)
- PPP1CC (protein phosphatase 1 catalytic subunit gamma)
- PPP1R15B (protein phosphatase 1 regulatory subunit 15B)
- PPP2R5E (protein phosphatase 2 regulatory subunit B'epsilon)
- PRKAA1 (protein kinase AMP-activated catalytic subunit alpha 1)
- QDPR (quinoid dihydropteridine reductase)
- RAC1 (Rac family small GTPase 1)
- RBM27 (RNA binding motif protein 27)
- REL (REL proto-oncogene, NF-kB subunit)
- RREB1 (ras responsive element binding protein 1)
- RRM2 (ribonucleotide reductase regulatory subunit M2)
- SET (SET nuclear proto-oncogene)
- SLC11A2 (solute carrier family 11 member 2)
- SLC25A33 (solute carrier family 25 member 33)
- SREBF2 (sterol regulatory element binding transcription factor 2)
- STYX (serine/threonine/tyrosine interacting protein)
- TENT4A (terminal nucleotidyltransferase 4A)
- TGFBR2 (transforming growth factor beta receptor 2)
- TMED7 (transmembrane p24 trafficking protein 7)
- TNFAIP1 (TNF alpha induced protein 1)
- TNRC6A (trinucleotide repeat containing adaptor 6A)
- TOR1AIP2 (torsin 1A interacting protein 2)
- TPM4 (tropomyosin 4)
- TSN (translin)
- USP36 (ubiquitin specific peptidase 36)
- ZC3H11A (zinc finger CCCH-type containing 11A)
- ZNF436 (zinc finger protein 436)

Weak evidence from PAR-CLIP, PMID 26701625 (9):
ATG12, CD180, ERO1A, HSP90B1, ORAI2, PGBD4, PIK3CD, TPI1, TRMT9B

Weak evidence from PAR-CLIP, PMID 27292025 (17):
- ANKDD1A (ankyrin repeat and death domain containing 1A)
- CAPZB (capping actin protein of muscle Z-line subunit beta)
- CDC42EP4 (CDC42 effector protein 4)
- CFAP298 (cilia and flagella associated protein 298)
- DDX19B (DEAD-box helicase 19B)
- DSC1 (desmocollin 1)
- DYNC1LI2 (dynein cytoplasmic 1 light intermediate chain 2)
- GAN (gigaxonin)
- HFE (homeostatic iron regulator)
- IER5 (immediate early response 5)
- NKAP (NFKB activating protein)
- NR2F6 (nuclear receptor subfamily 2 group F member 6)
- SHMT1 (serine hydroxymethyltransferase 1)
- SNRNP35 (small nuclear ribonucleoprotein U11/U12 subunit 35)
- TBX20 (T-box transcription factor 20)
- ZDHHC24 (zDHHC palmitoyltransferase 24)
- ZNF124 (zinc finger protein 124)

Weak evidence from qRT-PCR, PMID 23295946 (4):
DIXDC1 KCNC1 LRRK2 PGGT1B
